Left side:
- (2E)-N-(heptanoyl)-2-dehydrotyrosine [(2E)-N-(heptanoyl)-2-dehydrotyrosine(1-)]: CHEBI:747705; formula C16H20NO4, charge -1
- ATP [ATP(4−)]: CHEBI:30616; formula C10H12N5O13P3, charge -4; SMILES Nc1ncnc2c1ncn2[C@@H]1O[C@H](COP(=O)([O-])OP(=O)([O-])OP(=O)([O-])[O-])[C@@H](O)[C@H]1O
Right side:
- (E)-hexyltyrazolone: CHEBI:747666; formula C16H19NO3, charge 0
- AMP [adenosine 5'-monophosphate(2−)]: CHEBI:456215; formula C10H12N5O7P, charge -2; SMILES Nc1ncnc2c1ncn2[C@@H]1O[C@H](COP(=O)([O-])[O-])[C@@H](O)[C@H]1O
- diphosphate [diphosphate(3−)]: CHEBI:33019; formula HO7P2, charge -3; SMILES O=P([O-])([O-])OP(=O)([O-])O
Status: approved, chemically balanced.

Literature: PMID:34099916

These participants make up RHEA:88539: (2E)-N-(heptanoyl)-2-dehydrotyrosine + ATP = (E)-hexyltyrazolone + AMP + diphosphate
Specific form of: a (2E)-N-acyl-2-dehydrotyrosine + ATP = an (E)-alkyltyrazolone + AMP + diphosphate (RHEA:88263)
